Protein: DEPDC1 (DEP domain containing 1)
Species: Homo sapiens
Database: PhosphoSitePlus regulatory sites
Protein type: GAP; GAP, Rac/Rho
UniProt: Q5TB30

Modified sites with a known effect (1):
- S110 phosphorylation: LFRFPATsPLKTLPR | function: intracellular localization | note: localization of DEPDC1a to the centrosome | PMID 28602627
